Curated chemical-gene interactions, Comparative Toxicogenomics Database (part 7 of 8)
Organism: Mus musculus

- [lard co-treated with Cholesterol, Dietary co-treated with Dietary Sucrose co-treated with the compound co-treated with Glucose] results in increased expression of SLC7A12 mRNA (PMID 37567420)
- [the compound co-treated with Dietary Fats] results in decreased expression of SLC8A1 mRNA (PMID 28916335)
- troxerutin inhibits the reaction [[the compound co-treated with Dietary Fats] results in decreased expression of SLC8A1 mRNA] (PMID 28916335)
- [lard co-treated with Cholesterol, Dietary co-treated with Dietary Sucrose co-treated with the compound co-treated with Glucose] results in decreased expression of SLCO1A1 mRNA (PMID 37567420)
- [lard co-treated with Cholesterol, Dietary co-treated with Dietary Sucrose co-treated with the compound co-treated with Glucose co-treated with Glyphosate] results in increased expression of SLFN9 mRNA (PMID 37567420)
- [lard co-treated with Cholesterol, Dietary co-treated with Dietary Sucrose co-treated with the compound co-treated with Glucose] results in decreased expression of SLFNL1 mRNA (PMID 37567420)
- [lard co-treated with Cholesterol, Dietary co-treated with Dietary Sucrose co-treated with the compound co-treated with Glucose] results in decreased expression of SLITRK6 mRNA (PMID 37567420)
- [lard co-treated with Cholesterol, Dietary co-treated with Dietary Sucrose co-treated with the compound co-treated with Glucose co-treated with 2,4-Dichlorophenoxyacetic Acid] results in increased expression of SMGC mRNA (PMID 37567420)
- [lard co-treated with Cholesterol, Dietary co-treated with Dietary Sucrose co-treated with the compound co-treated with Glucose] results in decreased expression of SMGC mRNA (PMID 37567420)
- [lard co-treated with Cholesterol, Dietary co-treated with Dietary Sucrose co-treated with the compound co-treated with Glucose] results in decreased expression of SNAI3 mRNA (PMID 37567420)
- [lard co-treated with Cholesterol, Dietary co-treated with Dietary Sucrose co-treated with the compound co-treated with Glucose] results in increased expression of SNHG7OS mRNA (PMID 37567420)
- [lard co-treated with Cholesterol, Dietary co-treated with Dietary Sucrose co-treated with the compound co-treated with Glucose co-treated with Herbicides] results in increased expression of SNORD49A mRNA (PMID 37567420)
- [lard co-treated with Cholesterol, Dietary co-treated with Dietary Sucrose co-treated with the compound co-treated with Glucose] results in decreased expression of SOCS2 mRNA (PMID 37567420)
- [Dietary Fats co-treated with Cholesterol, Dietary co-treated with Dietary Sucrose co-treated with the compound co-treated with Ethanol] results in decreased expression of SOD1 protein (PMID 37271273)
- [lard co-treated with Cholesterol, Dietary co-treated with Dietary Sucrose co-treated with the compound co-treated with Glucose co-treated with Herbicides] results in increased expression of SORCS1 mRNA (PMID 37567420)
- [lard co-treated with Cholesterol, Dietary co-treated with Dietary Sucrose co-treated with the compound co-treated with Glucose] results in decreased expression of SORCS1 mRNA (PMID 37567420)
- [lard co-treated with Cholesterol, Dietary co-treated with Dietary Sucrose co-treated with the compound co-treated with Glucose] results in decreased expression of SOX2OT mRNA (PMID 37567420)
- [lard co-treated with Cholesterol, Dietary co-treated with Dietary Sucrose co-treated with the compound co-treated with Glucose] results in increased expression of SOX9 mRNA (PMID 37567420)
- [lard co-treated with Cholesterol, Dietary co-treated with Dietary Sucrose co-treated with the compound co-treated with Glucose co-treated with Herbicides] results in decreased expression of SP7 mRNA (PMID 37567420)
- [lard co-treated with Cholesterol, Dietary co-treated with Dietary Sucrose co-treated with the compound co-treated with Glucose co-treated with Glyphosate] results in decreased expression of SPACA9 mRNA (PMID 37567420)
- [lard co-treated with Cholesterol, Dietary co-treated with Dietary Sucrose co-treated with the compound co-treated with Glucose co-treated with Herbicides] results in decreased expression of SPATA20 mRNA (PMID 37567420)
- [lard co-treated with Cholesterol, Dietary co-treated with Dietary Sucrose co-treated with the compound co-treated with Glucose] results in increased expression of SPATA20 mRNA (PMID 37567420)
- [lard co-treated with Cholesterol, Dietary co-treated with Dietary Sucrose co-treated with the compound co-treated with Glucose] results in increased expression of SPIB mRNA (PMID 37567420)
- [lard co-treated with Cholesterol, Dietary co-treated with Dietary Sucrose co-treated with the compound co-treated with Glucose co-treated with Herbicides] results in increased expression of SPMIP7 mRNA (PMID 37567420)
- [lard co-treated with Cholesterol, Dietary co-treated with Dietary Sucrose co-treated with the compound co-treated with Glucose co-treated with 2,4-Dichlorophenoxyacetic Acid] results in decreased expression of SPP1 mRNA (PMID 37567420)
- [lard co-treated with Cholesterol, Dietary co-treated with Dietary Sucrose co-treated with the compound co-treated with Glucose] results in increased expression of SPP1 mRNA (PMID 37567420)
- [lard co-treated with Cholesterol, Dietary co-treated with Dietary Sucrose co-treated with the compound co-treated with Glucose] results in increased expression of SPRR2A3 mRNA (PMID 37567420)
- [lard co-treated with Cholesterol, Dietary co-treated with Dietary Sucrose co-treated with the compound co-treated with Glucose co-treated with 2,4-Dichlorophenoxyacetic Acid] results in increased expression of SPTA1 mRNA (PMID 37567420)
- [lard co-treated with Cholesterol, Dietary co-treated with Dietary Sucrose co-treated with the compound co-treated with Glucose co-treated with Glyphosate] results in decreased expression of SPTLC3 mRNA (PMID 37567420)
- [Dietary Fats co-treated with Cholesterol, Dietary co-treated with Dietary Sucrose co-treated with the compound co-treated with Ethanol] results in increased expression of SREBF1 protein (PMID 37271273)
- Phenylbutyrates inhibits the reaction [the compound affects the localization of SREBF1 protein alternative form] (PMID 22698815)
- Phenylbutyrates inhibits the reaction [the compound results in increased expression of SREBF1 mRNA] (PMID 22698815)
- SREBF1 promoter SNP affects the susceptibility to the compound (PMID 15123654)
- [lard co-treated with Cholesterol, Dietary co-treated with Dietary Sucrose co-treated with the compound co-treated with Glucose] results in increased expression of STAC2 mRNA (PMID 37567420)
- [lard co-treated with Cholesterol, Dietary co-treated with Dietary Sucrose co-treated with the compound co-treated with Glucose co-treated with Glyphosate] results in increased expression of STAT1 mRNA (PMID 37567420)
- [lard co-treated with Cholesterol, Dietary co-treated with Dietary Sucrose co-treated with the compound co-treated with Glucose] results in decreased expression of STMND1 mRNA (PMID 37567420)
- [lard co-treated with Cholesterol, Dietary co-treated with Dietary Sucrose co-treated with the compound co-treated with Glucose] results in increased expression of STRA6 mRNA (PMID 37567420)
- [lard co-treated with Cholesterol, Dietary co-treated with Dietary Sucrose co-treated with the compound co-treated with Glucose co-treated with Herbicides] results in increased expression of STUM mRNA (PMID 37567420)
- [lard co-treated with Cholesterol, Dietary co-treated with Dietary Sucrose co-treated with the compound co-treated with Glucose co-treated with 2,4-Dichlorophenoxyacetic Acid] results in increased expression of STX19 mRNA (PMID 37567420)
- Sorbic Acid affects the reaction [the compound affects the expression of SULT3A1 mRNA] (PMID 39519554)
- [lard co-treated with Cholesterol, Dietary co-treated with Dietary Sucrose co-treated with the compound co-treated with Glucose] results in increased expression of SULT4A1 mRNA (PMID 37567420)
- [lard co-treated with Cholesterol, Dietary co-treated with Dietary Sucrose co-treated with the compound co-treated with Glucose co-treated with Herbicides] results in decreased expression of SYNDIG1 mRNA (PMID 37567420)
- [lard co-treated with Cholesterol, Dietary co-treated with Dietary Sucrose co-treated with the compound co-treated with Glucose co-treated with Glyphosate] results in increased expression of TAP1 mRNA (PMID 37567420)
- [lard co-treated with Cholesterol, Dietary co-treated with Dietary Sucrose co-treated with the compound co-treated with Glucose co-treated with 2,4-Dichlorophenoxyacetic Acid] results in decreased expression of TBX15 mRNA (PMID 37567420)
- [lard co-treated with Cholesterol, Dietary co-treated with Dietary Sucrose co-treated with the compound co-treated with Glucose co-treated with Glyphosate] results in increased expression of TBX4 mRNA (PMID 37567420)
- [lard co-treated with Cholesterol, Dietary co-treated with Dietary Sucrose co-treated with the compound co-treated with Glucose] results in decreased expression of TC2N mRNA (PMID 37567420)
- [lard co-treated with Cholesterol, Dietary co-treated with Dietary Sucrose co-treated with the compound co-treated with Glucose co-treated with 2,4-Dichlorophenoxyacetic Acid] results in decreased expression of TDRD9 mRNA (PMID 37567420)
- [lard co-treated with Cholesterol, Dietary co-treated with Dietary Sucrose co-treated with the compound co-treated with Glucose co-treated with Glyphosate] results in increased expression of TESPA1 mRNA (PMID 37567420)
- [lard co-treated with Cholesterol, Dietary co-treated with Dietary Sucrose co-treated with the compound co-treated with Glucose co-treated with Herbicides] results in increased expression of TEX51 mRNA (PMID 37567420)
- [Dietary Fats co-treated with Cholesterol, Dietary co-treated with Dietary Sucrose co-treated with the compound co-treated with Ethanol] results in increased expression of TGFB1 protein (PMID 37271273)
- [Dietary Fats co-treated with Cholesterol, Dietary co-treated with Dietary Sucrose co-treated with the compound] results in increased expression of TGFB1 protein (PMID 37271273)
- [Dietary Fats co-treated with Cholesterol, Dietary co-treated with Dietary Sucrose co-treated with the compound co-treated with Ethanol] results in increased expression of TGFBR2 mRNA (PMID 37271273)
- [Dietary Fats co-treated with Cholesterol, Dietary co-treated with Dietary Sucrose co-treated with the compound co-treated with Ethanol] results in increased expression of TGFBR2 protein (PMID 37271273)
- [Dietary Fats co-treated with Cholesterol, Dietary co-treated with Dietary Sucrose co-treated with the compound] results in increased expression of TGFBR2 mRNA (PMID 37271273)
- [lard co-treated with Cholesterol, Dietary co-treated with Dietary Sucrose co-treated with the compound co-treated with Glucose co-treated with Herbicides] results in increased expression of TGM4 mRNA (PMID 37567420)
- [lard co-treated with Cholesterol, Dietary co-treated with Dietary Sucrose co-treated with the compound co-treated with Glucose co-treated with Glyphosate] results in decreased expression of TGM5 mRNA (PMID 37567420)
- [lard co-treated with Cholesterol, Dietary co-treated with Dietary Sucrose co-treated with the compound co-treated with Glucose co-treated with Herbicides] results in increased expression of THEMIS mRNA (PMID 37567420)
- [lard co-treated with Cholesterol, Dietary co-treated with Dietary Sucrose co-treated with the compound co-treated with Glucose co-treated with Glyphosate] results in increased expression of THEMIS2 mRNA (PMID 37567420)
- [Dietary Fats co-treated with Cholesterol, Dietary co-treated with Dietary Sucrose co-treated with the compound co-treated with Ethanol] results in increased expression of TIMP1 mRNA (PMID 37271273)
- [Dietary Fats co-treated with Cholesterol, Dietary co-treated with Dietary Sucrose co-treated with the compound] results in increased expression of TIMP1 mRNA (PMID 37271273)
- [lard co-treated with Cholesterol, Dietary co-treated with Dietary Sucrose co-treated with the compound co-treated with Glucose] results in increased expression of TIMP1 mRNA (PMID 37567420)
- [lard co-treated with Cholesterol, Dietary co-treated with Dietary Sucrose co-treated with the compound co-treated with Glucose co-treated with 2,4-Dichlorophenoxyacetic Acid] results in decreased expression of TLCD2 mRNA (PMID 37567420)
- [lard co-treated with Cholesterol, Dietary co-treated with Dietary Sucrose co-treated with the compound co-treated with Glucose] results in increased expression of TLR2 mRNA (PMID 37567420)
- [the compound co-treated with Ethanol] results in increased expression of TLR4 mRNA (PMID 26858005)
- [lard co-treated with Cholesterol, Dietary co-treated with Dietary Sucrose co-treated with the compound co-treated with Glucose] results in increased expression of TLR8 mRNA (PMID 37567420)
- [lard co-treated with Cholesterol, Dietary co-treated with Dietary Sucrose co-treated with the compound co-treated with Glucose co-treated with Glyphosate] results in increased expression of TLR9 mRNA (PMID 37567420)
- [lard co-treated with Cholesterol, Dietary co-treated with Dietary Sucrose co-treated with the compound co-treated with Glucose] results in increased expression of TMEM145 mRNA (PMID 37567420)
- [lard co-treated with Cholesterol, Dietary co-treated with Dietary Sucrose co-treated with the compound co-treated with Glucose co-treated with 2,4-Dichlorophenoxyacetic Acid] results in increased expression of TMEM232 mRNA (PMID 37567420)
- [lard co-treated with Cholesterol, Dietary co-treated with Dietary Sucrose co-treated with the compound co-treated with Glucose co-treated with Herbicides] results in increased expression of TMEM45A2 mRNA (PMID 37567420)
- [lard co-treated with Cholesterol, Dietary co-treated with Dietary Sucrose co-treated with the compound co-treated with Glucose co-treated with 2,4-Dichlorophenoxyacetic Acid] results in decreased expression of TMEM52 mRNA (PMID 37567420)
- [lard co-treated with Cholesterol, Dietary co-treated with Dietary Sucrose co-treated with the compound co-treated with Glucose] results in increased expression of TMEM52 mRNA (PMID 37567420)
- [Dietary Fats co-treated with Cholesterol, Dietary co-treated with Dietary Sucrose co-treated with the compound co-treated with Ethanol] results in increased expression of TNF protein (PMID 37271273)
- [Dietary Fats co-treated with Cholesterol, Dietary co-treated with Dietary Sucrose co-treated with the compound] results in increased expression of TNF protein (PMID 37271273)
- [the compound co-treated with Sodium Benzoate] results in increased expression of TNF protein (PMID 39519554)
- [the compound co-treated with Sorbic Acid] results in increased expression of TNF protein (PMID 39519554)
- the compound promotes the reaction [Ethanol results in increased expression of TNF mRNA] (PMID 26858005)
- [lard co-treated with Cholesterol, Dietary co-treated with Dietary Sucrose co-treated with the compound co-treated with Glucose co-treated with Herbicides] results in increased expression of TNFAIP8L3 mRNA (PMID 37567420)
- [lard co-treated with Cholesterol, Dietary co-treated with Dietary Sucrose co-treated with the compound co-treated with Glucose] results in increased expression of TNFRSF9 mRNA (PMID 37567420)
- [lard co-treated with Cholesterol, Dietary co-treated with Dietary Sucrose co-treated with the compound co-treated with Glucose co-treated with 2,4-Dichlorophenoxyacetic Acid] results in increased expression of TNFSF14 mRNA (PMID 37567420)
- [lard co-treated with Cholesterol, Dietary co-treated with Dietary Sucrose co-treated with the compound co-treated with Glucose] results in increased expression of TNFSF8 mRNA (PMID 37567420)
- [lard co-treated with Cholesterol, Dietary co-treated with Dietary Sucrose co-treated with the compound co-treated with Glucose co-treated with Herbicides] results in decreased expression of TOMM20L mRNA (PMID 37567420)
- [lard co-treated with Cholesterol, Dietary co-treated with Dietary Sucrose co-treated with the compound co-treated with Glucose co-treated with Glyphosate] results in increased expression of TOP2A mRNA (PMID 37567420)
- [lard co-treated with Cholesterol, Dietary co-treated with Dietary Sucrose co-treated with the compound co-treated with Glucose] results in increased expression of TPH2 mRNA (PMID 37567420)
- [lard co-treated with Cholesterol, Dietary co-treated with Dietary Sucrose co-treated with the compound co-treated with Glucose co-treated with 2,4-Dichlorophenoxyacetic Acid] results in increased expression of TPSB2 mRNA (PMID 37567420)
- the compound inhibits the reaction [Ethanol results in increased expression of TRAF6 protein] (PMID 26858005)
- the compound promotes the reaction [Ethanol results in increased expression of TRAF6 mRNA] (PMID 26858005)
- [lard co-treated with Cholesterol, Dietary co-treated with Dietary Sucrose co-treated with the compound co-treated with Glucose] results in decreased expression of TRBC1 mRNA (PMID 37567420)
- [lard co-treated with Cholesterol, Dietary co-treated with Dietary Sucrose co-treated with the compound co-treated with Glucose co-treated with 2,4-Dichlorophenoxyacetic Acid] results in increased expression of TRBV13-2 mRNA (PMID 37567420)
- [lard co-treated with Cholesterol, Dietary co-treated with Dietary Sucrose co-treated with the compound co-treated with Glucose co-treated with Herbicides] results in increased expression of TRBV17 mRNA (PMID 37567420)
- [lard co-treated with Cholesterol, Dietary co-treated with Dietary Sucrose co-treated with the compound co-treated with Glucose] results in increased expression of TRCG1 mRNA (PMID 37567420)
- [lard co-treated with Cholesterol, Dietary co-treated with Dietary Sucrose co-treated with the compound co-treated with Glucose] results in increased expression of TREM2 mRNA (PMID 37567420)
- Phenylbutyrates inhibits the reaction [the compound results in increased expression of TRIB3 mRNA] (PMID 22698815)
- [lard co-treated with Cholesterol, Dietary co-treated with Dietary Sucrose co-treated with the compound co-treated with Glucose] results in decreased expression of TRIM66 mRNA (PMID 37567420)
- [lard co-treated with Cholesterol, Dietary co-treated with Dietary Sucrose co-treated with the compound co-treated with Glucose] results in increased expression of TRIM69 mRNA (PMID 37567420)
- [Dietary Fats co-treated with Cholesterol, Dietary co-treated with Dietary Sucrose co-treated with the compound co-treated with Ethanol] results in increased expression of TRP53 mRNA (PMID 37271273)
- [Dietary Fats co-treated with Cholesterol, Dietary co-treated with Dietary Sucrose co-treated with the compound] results in increased expression of TRP53 mRNA (PMID 37271273)
- [lard co-treated with Cholesterol, Dietary co-treated with Dietary Sucrose co-treated with the compound co-treated with Glucose co-treated with Glyphosate] results in decreased expression of TRP63 mRNA (PMID 37567420)
- [lard co-treated with Cholesterol, Dietary co-treated with Dietary Sucrose co-treated with the compound co-treated with Glucose co-treated with 2,4-Dichlorophenoxyacetic Acid] results in increased expression of TRP73 mRNA (PMID 37567420)
- [lard co-treated with Cholesterol, Dietary co-treated with Dietary Sucrose co-treated with the compound co-treated with Glucose co-treated with Glyphosate] results in increased expression of TRPM2 mRNA (PMID 37567420)
- [lard co-treated with Cholesterol, Dietary co-treated with Dietary Sucrose co-treated with the compound co-treated with Glucose co-treated with Herbicides] results in increased expression of TSBP1 mRNA (PMID 37567420)
- [lard co-treated with Cholesterol, Dietary co-treated with Dietary Sucrose co-treated with the compound co-treated with Glucose co-treated with Glyphosate] results in decreased expression of TSHB mRNA (PMID 37567420)
- [lard co-treated with Cholesterol, Dietary co-treated with Dietary Sucrose co-treated with the compound co-treated with Glucose] results in increased expression of TSHR mRNA (PMID 37567420)
- [lard co-treated with Cholesterol, Dietary co-treated with Dietary Sucrose co-treated with the compound co-treated with Glucose co-treated with 2,4-Dichlorophenoxyacetic Acid] results in decreased expression of TSKU mRNA (PMID 37567420)
- [lard co-treated with Cholesterol, Dietary co-treated with Dietary Sucrose co-treated with the compound co-treated with Glucose co-treated with Herbicides] results in decreased expression of TTC6 mRNA (PMID 37567420)
- [lard co-treated with Cholesterol, Dietary co-treated with Dietary Sucrose co-treated with the compound co-treated with Glucose] results in increased expression of TTK mRNA (PMID 37567420)
- [lard co-treated with Cholesterol, Dietary co-treated with Dietary Sucrose co-treated with the compound co-treated with Glucose] results in decreased expression of TVP23A mRNA (PMID 37567420)
- [lard co-treated with Cholesterol, Dietary co-treated with Dietary Sucrose co-treated with the compound co-treated with Glucose] results in increased expression of UBD mRNA (PMID 37567420)
- [lard co-treated with Cholesterol, Dietary co-treated with Dietary Sucrose co-treated with the compound co-treated with Glucose co-treated with Glyphosate] results in increased expression of UBE2C mRNA (PMID 37567420)
- [lard co-treated with Cholesterol, Dietary co-treated with Dietary Sucrose co-treated with the compound co-treated with Glucose co-treated with Glyphosate] results in increased expression of UBE2L6 mRNA (PMID 37567420)
- [lard co-treated with Cholesterol, Dietary co-treated with Dietary Sucrose co-treated with the compound co-treated with Glucose co-treated with 2,4-Dichlorophenoxyacetic Acid] results in increased expression of UGT1A1 mRNA (PMID 37567420)
- [lard co-treated with Cholesterol, Dietary co-treated with Dietary Sucrose co-treated with the compound co-treated with Glucose] results in increased expression of UGT1A1 mRNA (PMID 37567420)
- [lard co-treated with Cholesterol, Dietary co-treated with Dietary Sucrose co-treated with the compound co-treated with Glucose co-treated with Herbicides] results in decreased expression of UGT1A10 mRNA (PMID 37567420)
- [lard co-treated with Cholesterol, Dietary co-treated with Dietary Sucrose co-treated with the compound co-treated with Glucose] results in increased expression of UGT1A10 mRNA (PMID 37567420)
- [lard co-treated with Cholesterol, Dietary co-treated with Dietary Sucrose co-treated with the compound co-treated with Glucose co-treated with 2,4-Dichlorophenoxyacetic Acid] results in increased expression of UGT1A2 mRNA (PMID 37567420)
- [lard co-treated with Cholesterol, Dietary co-treated with Dietary Sucrose co-treated with the compound co-treated with Glucose] results in increased expression of UGT1A2 mRNA (PMID 37567420)
- [lard co-treated with Cholesterol, Dietary co-treated with Dietary Sucrose co-treated with the compound co-treated with Glucose] results in increased expression of UGT1A8 mRNA (PMID 37567420)
- [lard co-treated with Cholesterol, Dietary co-treated with Dietary Sucrose co-treated with the compound co-treated with Glucose] results in increased expression of UGT1A9 mRNA (PMID 37567420)
- [lard co-treated with Cholesterol, Dietary co-treated with Dietary Sucrose co-treated with the compound co-treated with Glucose] results in increased expression of UGT2B37 mRNA (PMID 37567420)
- [lard co-treated with Cholesterol, Dietary co-treated with Dietary Sucrose co-treated with the compound co-treated with Glucose] results in increased expression of UGT2B5 mRNA (PMID 37567420)
- [lard co-treated with Cholesterol, Dietary co-treated with Dietary Sucrose co-treated with the compound co-treated with Glucose co-treated with Glyphosate] results in increased expression of UHRF1 mRNA (PMID 37567420)
- [lard co-treated with Cholesterol, Dietary co-treated with Dietary Sucrose co-treated with the compound co-treated with Glucose] results in increased expression of UNC13C mRNA (PMID 37567420)
- [lard co-treated with Cholesterol, Dietary co-treated with Dietary Sucrose co-treated with the compound co-treated with Glucose co-treated with Herbicides] results in increased expression of UNC79 mRNA (PMID 37567420)
- [lard co-treated with Cholesterol, Dietary co-treated with Dietary Sucrose co-treated with the compound co-treated with Glucose co-treated with Herbicides] results in decreased expression of UNC80 mRNA (PMID 37567420)
- [lard co-treated with Cholesterol, Dietary co-treated with Dietary Sucrose co-treated with the compound co-treated with Glucose co-treated with 2,4-Dichlorophenoxyacetic Acid] results in decreased expression of UPP2 mRNA (PMID 37567420)
- [lard co-treated with Cholesterol, Dietary co-treated with Dietary Sucrose co-treated with the compound co-treated with Glucose co-treated with 2,4-Dichlorophenoxyacetic Acid] results in increased expression of VASH2 mRNA (PMID 37567420)
- [lard co-treated with Cholesterol, Dietary co-treated with Dietary Sucrose co-treated with the compound co-treated with Glucose co-treated with Herbicides] results in decreased expression of VCAM1 mRNA (PMID 37567420)
- [lard co-treated with Cholesterol, Dietary co-treated with Dietary Sucrose co-treated with the compound co-treated with Glucose] results in increased expression of VCAM1 mRNA (PMID 37567420)
- [lard co-treated with Cholesterol, Dietary co-treated with Dietary Sucrose co-treated with the compound co-treated with Glucose co-treated with 2,4-Dichlorophenoxyacetic Acid] results in increased expression of VMN2R3 mRNA (PMID 37567420)
- [lard co-treated with Cholesterol, Dietary co-treated with Dietary Sucrose co-treated with the compound co-treated with Glucose co-treated with Glyphosate] results in increased expression of VMN2R96 mRNA (PMID 37567420)
- [lard co-treated with Cholesterol, Dietary co-treated with Dietary Sucrose co-treated with the compound co-treated with Glucose co-treated with Glyphosate] results in increased expression of VMN2R97 mRNA (PMID 37567420)
- [lard co-treated with Cholesterol, Dietary co-treated with Dietary Sucrose co-treated with the compound co-treated with Glucose co-treated with Glyphosate] results in decreased expression of VPREB3 mRNA (PMID 37567420)
- [lard co-treated with Cholesterol, Dietary co-treated with Dietary Sucrose co-treated with the compound co-treated with Glucose co-treated with 2,4-Dichlorophenoxyacetic Acid] results in decreased expression of VWA1 mRNA (PMID 37567420)
- [lard co-treated with Cholesterol, Dietary co-treated with Dietary Sucrose co-treated with the compound co-treated with Glucose] results in decreased expression of WDR17 mRNA (PMID 37567420)
- [lard co-treated with Cholesterol, Dietary co-treated with Dietary Sucrose co-treated with the compound co-treated with Glucose co-treated with Glyphosate] results in increased expression of WDR95 mRNA (PMID 37567420)
- [lard co-treated with Cholesterol, Dietary co-treated with Dietary Sucrose co-treated with the compound co-treated with Glucose co-treated with 2,4-Dichlorophenoxyacetic Acid] results in decreased expression of WFDC16 mRNA (PMID 37567420)
- [lard co-treated with Cholesterol, Dietary co-treated with Dietary Sucrose co-treated with the compound co-treated with Glucose co-treated with Glyphosate] results in decreased expression of WFIKKN2 mRNA (PMID 37567420)
- [lard co-treated with Cholesterol, Dietary co-treated with Dietary Sucrose co-treated with the compound co-treated with Glucose] results in decreased expression of WNK2 mRNA (PMID 37567420)
- [lard co-treated with Cholesterol, Dietary co-treated with Dietary Sucrose co-treated with the compound co-treated with Glucose] results in decreased expression of WNT7A mRNA (PMID 37567420)
- [lard co-treated with Cholesterol, Dietary co-treated with Dietary Sucrose co-treated with the compound co-treated with Glucose co-treated with Glyphosate] results in increased expression of XAF1 mRNA (PMID 37567420)
- [lard co-treated with Cholesterol, Dietary co-treated with Dietary Sucrose co-treated with the compound co-treated with Glucose co-treated with Glyphosate] results in increased expression of XCR1 mRNA (PMID 37567420)

Compound: Fructose (MeSH D005632)
